CMP-3-deoxy-D-manno-octulosonate biosynthesis in Prosthecochloris aestuarii (strain DSM 271 / SK 413)

Class: Nucleotide-sugar biosynthesis

Sub-pathway: CMP-3-deoxy-D-manno-octulosonate from 3-deoxy-D-manno-octulosonate and CTP
Step 1 of 1: 3-deoxy-manno-octulosonate cytidylyltransferase, gene kdsB (Paes_1866), UniProt B4S4I2, EC 2.7.7.38
  3-deoxy-alpha-D-manno-oct-2-ulosonate + CTP = CMP-3-deoxy-beta-D-manno-octulosonate + diphosphate [RHEA:23448]
  Location: Cytoplasm
  Evidence for the pathway: by sequence model
